Organism: Homo sapiens

Regulation collected from pathway and interaction resources:
- RPS6KA3 (Ribosomal protein S6 kinase alpha-3) acts on [this gene product] [PhosphoPoint, PhosphoSite, iPTMnet, phosphoELM; PMID 12620228, 15558034, 18498750, 21098478]
- CDK2 (Cyclin-dependent kinase 2) activates [this gene product] [HPRD, PhosphoSite, SIGNOR, Wang, iPTMnet, phosphoELM; PMID 12124936, 15004009, 19815529]
- CSNK2A1 (Casein kinase II subunit alpha) inhibits [this gene product] [HPRD, PhosphoSite, SIGNOR, iPTMnet, phosphoELM; PMID 18559419, 27257073]
- MTOR (Serine/threonine-protein kinase mTOR) activates [this gene product] [REACH, Sparser, Wang; PMID 23993916, 25679014]
- PRKAA1 (5'-AMP-activated protein kinase catalytic subunit alpha-1) inhibits [this gene product] [PhosphoSite, SIGNOR, iPTMnet; PMID 28835357, 19815529]
- CCNE2+CDK2 complex activates [this gene product] [SIGNOR; PMID 15004009]
- MAPK3 (Mitogen-activated protein kinase 3) activates [this gene product] [PhosphoSite, SIGNOR, iPTMnet, phosphoELM; PMID 12620228]
- MAPK9 (Mitogen-activated protein kinase 9) inhibits (majority of sources) or activates [this gene product] [PhosphoSite, SIGNOR, Wang, dbPTM, iPTMnet, phosphoELM; PMID 15805466]
- PRKAA1+PRKAA2+PRKAB1+PRKAB2+PRKAG1+PRKAG2+PRKAG3 complex inhibits [this gene product] [SIGNOR; PMID 19815529]
- PRKAG2 (5'-AMP-activated protein kinase subunit gamma-2) acts on [this gene product] [PhosphoSite, SIGNOR; PMID 19815529]
- RPS6KA2 (Ribosomal protein S6 kinase alpha-2) acts on [this gene product] [phosphoELM; PMID 12620228]
- Signalling regulators without a cited paper, each activates [this gene product]: CCNE1, MLST8, RPTOR [Wang]
- ESR1 (Estrogen receptor) regulates transcription of [this gene product] [HTRIdb; PMID 18414489]
- Phosphorylation at Ser44 by CDK2 [HPRD, PhosphoSite, SIGNOR, phosphoELM; PMID 15004009]; CCNE2 [SIGNOR; PMID 15004009]
- Phosphorylation at Ser170 by CSNK2A1 [HPRD, PhosphoSite, SIGNOR, phosphoELM; PMID 18559419]
- Phosphorylation at Ser172 by CSNK2A1 [HPRD, PhosphoSite, SIGNOR, phosphoELM; PMID 18559419]
- Phosphorylation at Thr200 by MAPK9 [KEA, PhosphoSite, SIGNOR, dbPTM, phosphoELM; PMID 15805466]
- Phosphorylation at Ser633 by MAPK3 [KEA, PhosphoSite, SIGNOR, phosphoELM; PMID 12620228]
- Phosphorylation at Ser635 by PRKAA1 [PhosphoSite, SIGNOR; PMID 19815529]; PRKAG2 [PhosphoSite, SIGNOR; PMID 19815529]; PRKAG1 [PhosphoSite, SIGNOR; PMID 19815529]; PRKAG3 [PhosphoSite, SIGNOR; PMID 19815529]; PRKAB1 [PhosphoSite, SIGNOR; PMID 19815529]; PRKAB2 [PhosphoSite, SIGNOR; PMID 19815529]; PRKAA2 [PhosphoSite, SIGNOR; PMID 19815529]
- Phosphorylation at Ser649 by MAPK3 [SIGNOR; PMID 12620228]; RPS6KA2 [phosphoELM; PMID 12620228]; RPS6KA3 [KEA, PhosphoSite, phosphoELM; PMID 12620228]
- Binding partners, no direction known: POLR1A [HINT, HPRD; PMID 19214185, 26496610, 33961781, 34887565, 11250903]; POLR1B [HINT, HPRD; PMID 15558034, 33961781, 34887565, 11250903, 15004009]; TAF1C [HINT, HPRD; PMID 11250903, 12393749]

Intercellular roles and location: intracellular

Target: RRN3
Identifier: Q9NYV6
Protein name: RNA polymerase I-specific transcription initiation factor RRN3